Curated chemical-gene interactions, Comparative Toxicogenomics Database
Organism: organism not stated

Interactions in context:
- the compound binds to and results in decreased activity of HTR2A protein (PMID 16001122)

Compound: SR 46349B (MeSH C076033)
